Putative multidrug resistance protein MdtD (mdtD, b2077, UniProt P36554)

Organism: Escherichia coli K-12 MG1655
General function: transmembrane transport

Gene Ontology:
Function: integral component of plasma membrane; transmembrane transport